EC 3.5.4.5: cytidine deaminase (BRENDA) (part 1 of 4)
Reaction: 2'-deoxycytidine + H2O = 2'-deoxyuridine + NH3
Class: cytidine deaminase
BRENDA pathways: pyrimidine metabolism
KEGG pathways: Drug metabolism - other enzymes; Pyrimidine metabolism
MetaCyc pathways: pyrimidine deoxyribonucleosides degradation; pyrimidine deoxyribonucleosides salvage; pyrimidine ribonucleosides degradation; pyrimidine ribonucleosides salvage I; pyrimidine ribonucleosides salvage II

Ipata, P.L.; Cercignani, G. Cytosine and cytidine deaminase from yeast (1978), Methods Enzymol., 51, 394-401.
Organisms: Escherichia coli, Saccharomyces cerevisiae, Mus musculus, Mus musculus BALB/c
Protein: mouse; BALB/c [Mus musculus]; BALB/c [Mus musculus BALB/c]
Natural substrates and products: cytidine + H2O -> uridine + NH3 [Mus musculus, Escherichia coli, Saccharomyces cerevisiae, Mus musculus BALB/c]
Substrates and products: 2'-deoxycytidine + H2O -> 2'-deoxyuridine + NH3 [Mus musculus, Escherichia coli, Saccharomyces cerevisiae, Mus musculus BALB/c]
Inhibitors (-): CDP [Saccharomyces cerevisiae]; CMP (0.300 mM 50% inhibition, 0.750 mM 90% inhibition) [Saccharomyces cerevisiae]; CTP [Saccharomyces cerevisiae]; cytidine (strong substrate inhibition above 0.5 mM) [Saccharomyces cerevisiae]; dTMP (0.400 mM 50% inhibition) [Saccharomyces cerevisiae]; dTTP [Mus musculus]; dTTP (0.400 mM 50% inhibition) [Saccharomyces cerevisiae]; GTP (0.750 mM 85% inhibition) [Saccharomyces cerevisiae]; p-mercuribenzoate (highly sensitive) [Mus musculus, Saccharomyces cerevisiae]; UTP [Saccharomyces cerevisiae]
Ki: 0.3 mM for CMP [Saccharomyces cerevisiae]; 0.4 mM for dTMP [Saccharomyces cerevisiae]
KM: 0.091 mM for 2-deoxycytidine [Saccharomyces cerevisiae]; 0.25 mM for cytidine [Escherichia coli, Saccharomyces cerevisiae]
Specific activity: 3.128 µmol/min/mg [Saccharomyces cerevisiae]
Source tissue: kidney [Mus musculus]
Molecular weight: 57000 Da (gel filtration) [Saccharomyces cerevisiae]
pH optimum: 7.2 [Mus musculus, Saccharomyces cerevisiae]
Temperature range: 40-62 °C (heat treatment for 5 min at 50-60°C completely abolishes CMP and substrate inhibition) [Saccharomyces cerevisiae]
pH stability: 5.5-9.5 (stable for some hours at 4°C, rapid inactivation and precipitation of the enzyme occurs at pH lower 5) [Saccharomyces cerevisiae]
Storage: -20°C, shows no appreciable loss of activity within 1 month [Saccharomyces cerevisiae]; 4°C, stable for some hours at pH 5.5-9.5 [Saccharomyces cerevisiae]
Names used: yeast cytidine deaminase [Saccharomyces cerevisiae]

Le Floc`h, F.; Guillot, A. La desoxycytidine aminohydrolase des feuilles de Zea mays (1974), Phytochemistry, 13, 2503-2509.
Organisms: Zea mays
Inhibitors (-): 2-mercaptoethanol; 5-bromodeoxyuridine; deoxyuridine; dithiothreitol; p-chloromercuribenzoate; uridine
Molecular weight: 77000-78000 Da (gel filtration)

Cullen, B.R.; Bick, M.D. Bromodeoxyuridine induction of deoxycytidine deaminase activity in a hamster cell line (1978), Biochim. Biophys. Acta, 517, 158-168.
Organisms: Cricetinae, Mus musculus
Natural substrates and products: deoxycytidine + H2O -> deoxyuridine + NH3 [Mus musculus, Cricetinae]
Substrates and products: bromodeoxycytidine + H2O -> bromodeoxyuridine + NH3 [Cricetinae]
Activators (+): bromodeoxyuridine [Cricetinae]
Specific activity: 3.3 µmol/min/mg [Mus musculus]

Chan, T.S.; Lakhchaura, B.D.; Hsu, T.F. Differences in deoxycytidine metabolism in mouse and rat (1983), Biochem. J., 210, 367-371.
Organisms: Mus musculus
Source tissue: kidney; liver; lung

Kang, M.S.; Rhee, J.G.; Cho, J.M. Metabolism of pyrimidine deoxyribonucleotides and heat-resistivity of CdR-aminohydrolase in the mouse small intestine (1974), Korean J. Zool., 17, 107-116.
Organisms: Mus musculus
Natural substrates and products: deoxycytidine + H2O -> deoxyuridine + NH3
Source tissue: kidney

Taketo, A.; Kuno, S. Internal localization of nucleoside-catabolic enzymes in Escherichia coli (1972), J. Biochem., 72, 1557-1563.
Organisms: Escherichia coli
Localisation: cytoplasm

Jahns-Streubel, G.; Unterhalt, M.; Schleyer, E.; Reuter, C.; Wörmann, B.; Buchner, T.; Hiddemann, W. Correlation of deoxycytidine deaminase, thymidine kinase and polymerase alpha activity and deoxycytidine deaminase gene expression in vivo with clinical response to TAD-9+GM-CSF induction therapy in acute myeloid leukemia (1997), Haematol. Blood Transfus., 38, 252-259.
Organisms: Homo sapiens
Natural substrates and products: deoxycytidine + H2O -> deoxyuridine + NH3
Specific activity: 0.00164 µmol/min/mg

Mancini, W.R. The role of deoxycytidine-metabolizing enzymes in the cytotoxicity induced by 3'-amino-2',3'-dideoxycytidine and cytosine arabinoside (1992), Cancer Chemother. Pharmacol., 30, 139-144.
Organisms: Homo sapiens
Natural substrates and products: cytosine arabinoside + H2O -> ?
Substrates and products: 3'-amino-2',3'-dideoxycytidine + H2O -> 3'-amino-2',3'-dideoxyuridine + NH3; cytosine arabinoside + H2O -> uridine arabinoside + NH3
Specific activity: 0.0059 µmol/min/mg

Ruiz van Haperen, V.W.T.; Veerman, G.; Braakhuis, B.J.M.; Vermorken, J.B.; Boven, E.; Leyva, A.; Peters, G.J. Deoxycytidine kinase and deoxycytidine deaminase activities in human tumour xenografts (1993), Eur. J. Cancer, 29A, 2132-2137.
Organisms: Homo sapiens
Protein: expression in mouse
Specific activity: 3.96 µmol/min/mg (sarcoma tumour); 29 µmol/min/mg (colon tumour); 738 µmol/min/mg (ovarian tumour)
Source tissue: bone marrow; colon; heart; kidney; leukocyte; liver; ovary; sarcoma cell; spleen
Application: medicine (activation and inactivation of several deoxycytidine antimetabolites)

Kroep, J.R.; van Moorsel, C.J.A.; Veerman, G.; Voorn, D.A.; Schultz, R.M.; Worzalla, J.F.; Tanzer, L.R.; Merriman, R.L.; Pinedo, H.M.; Peters, G.J. Role of deoxycytidine kinase (dCK), thymidine kinase 2 (TK2), and deoxycytidine deaminase (dCDA) in the antitumour activity of gemcitabine (dFdC) (1998), Adv. Exp. Med. Biol., 431, 657-660.
Organisms: Homo sapiens
Natural substrates and products: cytidine + H2O -> uridine + NH3
Specific activity: 86.7 µmol/min/mg (pancreas tumour)
Source tissue: pancreas
Application: medicine (activation and inactivation of several deoxycytidine antimetabolites)

Wang, T.P.; Sable, H.Z.; Lampen, J.O. Enzymatic deamination of cytosine nucleosides (1950), J. Biol. Chem., 184, 17-28.
Organisms: Bos taurus, Escherichia coli, Escherichia coli 15 (ATCC 9723), Mus musculus, Mus musculus BALB/c, Oryctolagus cuniculus, Saccharomyces cerevisiae
Protein: calf [Bos taurus]; mouse; BALB/c [Mus musculus]; BALB/c [Mus musculus BALB/c]; rabbit [Oryctolagus cuniculus]; brewers' yeast [Saccharomyces cerevisiae]
Natural substrates and products: cytidine + H2O -> uridine + NH3 [Mus musculus, Escherichia coli, Saccharomyces cerevisiae, Bos taurus, Oryctolagus cuniculus, Escherichia coli 15 (ATCC 9723), Mus musculus BALB/c]
Substrates and products: cytosine + H2O -> ? [Escherichia coli, Escherichia coli 15 (ATCC 9723)]
Inhibitors (-): acetone [Escherichia coli]
KM: 0.089 mM for cytosine [Escherichia coli]; 0.174 mM for cytidine [Escherichia coli]
Source tissue: intestinal mucosa [Bos taurus]; kidney [Mus musculus]; liver [Mus musculus, Oryctolagus cuniculus]
pH optimum: 5.9-7.35 (deamination rate 50% higher in phosphate buffers with pH 7.25-8.7) [Escherichia coli]
Storage: -20°C, preparations kept 4 months retains original activity [Escherichia coli]

Cohen, R.M.; Wolfenden, R. Cytidine deaminase from Escherichia coli. Purification, properties and inhibition by the potential transition state analog 3,4,5,6-tetrahydrouridine (1971), J. Biol. Chem., 246, 7561-7565.
Organisms: Escherichia coli, Escherichia coli B / ATCC 11303, Ovis aries, Homo sapiens, Mus musculus, Mus musculus BALB/c, Saccharomyces cerevisiae
Protein: human [Homo sapiens]; mouse; BALB/c [Mus musculus]; BALB/c [Mus musculus BALB/c]; bakers' yeast [Saccharomyces cerevisiae]
Natural substrates and products: cytidine + H2O -> uridine + NH3 [Mus musculus, Escherichia coli, Homo sapiens, Saccharomyces cerevisiae, Ovis aries, Escherichia coli B / ATCC 11303, Mus musculus BALB/c]
Substrates and products: N4-methylcytidine + H2O <=> uridine + methylamine [Escherichia coli, Escherichia coli B / ATCC 11303]
Inhibitors (-): 3,4,5,6-Tetrahydrouridine (potent competitive inhibitor) [Escherichia coli, Homo sapiens, Mus musculus]; 5,6-Dihydrouridine (competitive inhibition) [Escherichia coli]; 5,6-Dihydrouridine [Homo sapiens]; uridine (product inhibition) [Escherichia coli]; uridine [Homo sapiens]
KM: 0.2 mM for cytidine (at pH 7.5 with H2O and pH 8.4 with H2O or D2O) [Escherichia coli]; 0.208 mM for cytidine (at pH 7.5 with D2O) [Escherichia coli]; 0.233 mM for cytidine (at pH 7.1 with D2O) [Escherichia coli]; 0.238 mM for cytidine (at pH 7.1 with D2O) [Escherichia coli]
Source tissue: kidney [Mus musculus, Homo sapiens]; liver [Mus musculus, Homo sapiens, Ovis aries]
Molecular weight: 73000 Da (gel filtration, nonhomogenous preparation) [Escherichia coli]
pH range: 6-11 [Escherichia coli]
Storage: 4°C, reasonably stable, retains 55% of its activity after 3 weeks [Escherichia coli]

Betts, L.; Xiang, S.; Short, S.A.; Wolfenden, R.; Carter, C.W.jr. Cytidine deaminase.The 2.3 A crystal structure of an enzyme: Transition-state analog complex (1994), J. Mol. Biol., 235, 635-656.
Organisms: Escherichia coli
Natural substrates and products: cytidine + H2O -> uridine + NH3

Abell, C.W.; Marchand, N.W. Cytidine deaminase in human lymphocytes (1973), Nature New Biol., 244, 217-219.
Organisms: Homo sapiens
Protein: human
Natural substrates and products: cytidine + H2O -> uridine + NH3
Source tissue: lymphocyte (peripheral blood)
Application: medicine (different effect of cytidine in blood cells from healthy donors and chronic lymphocytic and acute myeloblastic leukemia patients)

Hosono, H.; Kuno, S. The purification and properties of cytidine deaminase from Escherichia coli (1973), J. Biochem., 74, 797-803.
Organisms: Bacillus cereus, Escherichia coli, Escherichia coli Y-70-272, Ovis aries, Saccharomyces cerevisiae, Mus musculus, Mus musculus BALB/c
Protein: mouse; BALB/c [Mus musculus]; BALB/c [Mus musculus BALB/c]
Natural substrates and products: cytidine + H2O -> uridine + NH3 [Mus musculus, Escherichia coli, Saccharomyces cerevisiae, Ovis aries, Bacillus cereus, Mus musculus BALB/c, Escherichia coli Y-70-272]
Substrates and products: 5'-fluoro-5'-deoxycytidine + H2O -> 5'-fluoro-5'-deoxyuridine + NH3 [Escherichia coli, Escherichia coli Y-70-272]; 5'-methyl-2'-deoxycytidine + H2O -> 5'-methyl-2-deoxyuridine + NH3 [Mus musculus, Escherichia coli, Mus musculus BALB/c]; 5-methyldeoxycytidine + H2O -> ? [Escherichia coli]; cytosine arabinoside + H2O -> uridine arabinoside + NH3 [Mus musculus, Escherichia coli, Mus musculus BALB/c, Escherichia coli Y-70-272]; deoxycytidine + H2O -> deoxyuridine + NH3 [Mus musculus, Escherichia coli, Mus musculus BALB/c, Escherichia coli Y-70-272]; cytosine and cytidine nucleosides are not deaminated by this enzyme [Escherichia coli, Escherichia coli Y-70-272]
Metals and ions: Mg2+ (1 mM, activity 101%) [Escherichia coli]; Mn2+ [Mus musculus]; Mn2+ (10 mM, activity 106%) [Escherichia coli]; Zn2+ (1 mM, activity 103%) [Escherichia coli]
Activators (+): EDTA [Mus musculus]; EDTA (10 mM, activity 108%) [Escherichia coli]; iodoacetic acid (0.10 mM, activity 105%) [Escherichia coli]; N-ethylmaleimide (0.10-0.20 mM, activity 114%) [Escherichia coli]; p-chloromercuribenzoate (0.105 mM, activity 112%) [Escherichia coli]
Inhibitors (-): 5-bromodeoxyuridine (1.0 mM, 31% inhibition) [Escherichia coli]; adenosine (4.0 mM, 22% inhibition) [Escherichia coli]; Cu2+ [Escherichia coli, Mus musculus]; deoxyadenosine (3.0 mM, 32% inhibition) [Escherichia coli]; deoxyguanosine (1.0 mM, 13% inhibition) [Escherichia coli]; deoxyuridine (1.0 mM, 32% inhibition) [Escherichia coli]; dTTP [Mus musculus, Ovis aries]; dTTP (0.400 mM 50% inhibition) [Saccharomyces cerevisiae]; dUTP [Mus musculus, Ovis aries]; Fe2+ [Escherichia coli]; Fe3+ [Escherichia coli]; guanosine (1.0 mM, 4% inhibition) [Escherichia coli]; Hg+ [Escherichia coli, Mus musculus]; mercaptoethanol [Escherichia coli]; Mersalyl acid [Escherichia coli, Mus musculus, Saccharomyces cerevisiae]; thymidine (1.0 mM, 21% inhibition) [Escherichia coli]; uracil arabinoside (4.0 mM, 48% inhibition) [Escherichia coli]; Urea (above 2 M, reversible inactivation) [Escherichia coli]; uridine (4.0 mM, 20% inhibition) [Escherichia coli]; Zn2+ (above 10 mM) [Escherichia coli]
KM: 0.06 mM for 5-Methyldeoxycytidine [Escherichia coli]; 0.0853 mM for deoxycytidine [Escherichia coli]; 0.087 mM for 5'-fluoro-5'-deoxycytidine [Escherichia coli]; 0.167 mM for cytidine [Escherichia coli]; 0.26 mM for cytosine arabinoside [Escherichia coli]
Specific activity: 9.53 µmol/min/mg [Escherichia coli]
Source tissue: liver [Mus musculus, Ovis aries]
Subunits: monomer (1 * 54000) [Escherichia coli]
Molecular weight: 54000 Da (gel filtration) [Escherichia coli]
pH optimum: 6-7.5 [Escherichia coli]
Names used: mammalian deminase [Mus musculus, Ovis aries]; yeast cytidine deaminase [Saccharomyces cerevisiae]

Wentworth, D.F.; Wolfenden, R. On the interaction of 3,4,5,6-tetrahydrouridine with human liver cytidine deaminase (1975), Biochemistry, 14, 5099-5105.
Organisms: Escherichia coli, Homo sapiens
Protein: human; HeLa cells [Homo sapiens]
Natural substrates and products: cytidine + H2O -> uridine + NH3 [Escherichia coli, Homo sapiens]
Substrates and products: 5,6-dihydrocytidine + H2O -> 5,6-dihydrouridine + NH3 [Escherichia coli]; 5-azacytidine + H2O -> 5-azauridine + NH3 [Escherichia coli, Homo sapiens]; 6-azacytidine + H2O -> 6-azauridine + NH3 [Homo sapiens]; cytosine arabinoside + H2O -> uridine arabinoside + NH3 [Escherichia coli, Homo sapiens]
Inhibitors (-): uridine (product inhibition) [Escherichia coli]; uridine (inhibition relatively slow) [Homo sapiens]
KM: 0.0092 mM for cytidine [Homo sapiens]; 0.058 mM for 5-azacytidine [Homo sapiens]; 4.2 mM for 6-azacytidine [Homo sapiens]
Source tissue: granulocyte [Homo sapiens]; liver [Homo sapiens]
pH optimum: 5 [Homo sapiens]; 8 [Homo sapiens]; 10 [Homo sapiens]
Application: medicine (enzyme limits the effectiveness of the antineoplastic agent cytosine arabinoside or aracytidine in the treatment of acute myeloblastic leukemias, chemotherapeutic use of the inhibitor THU to protect antileukemic agents from deaminase attack, inhibitors of cytidine deaminase prolongs the plasma halflife of antitumor or antiviral drugs) [Homo sapiens]

Evans, B.E.; Mitchell, G.N.; Wolfenden, R. The action of bacterial cytidine deaminase on 5,6-dihydrocytidine (1975), Biochemistry, 14, 621-624.
Organisms: Escherichia coli
Natural substrates and products: cytidine + H2O -> uridine + NH3
Substrates and products: 5,6-dihydrocytidine + H2O -> 5,6-dihydrouridine + NH3
Inhibitors (-): uridine
KM: 0.113 mM for 5,6-Dihydrocytidine; 0.129 mM for cytidine

Wentworth, D.F.; Wolfenden, R. Cytidine deaminases (from Escherichia coli and human liver) (1978), Methods Enzymol., 51, 401-407.
Organisms: Canis lupus familiaris, Cavia porcellus, Columba sp., Escherichia coli, Escherichia coli B / ATCC 11303, Felis catus domesticus, Homo sapiens, Macaca mulatta, Mus musculus, Mus musculus BALB/c, Oryctolagus cuniculus, Rana sp., Rattus norvegicus, Sus scrofa
Protein: dog [Canis lupus familiaris]; guinea pig [Cavia porcellus]; pigeon [Columba sp.]; cat [Felis catus domesticus]; human; HeLa cells [Homo sapiens]; rhesus monkey [Macaca mulatta]; mouse; BALB/c [Mus musculus]; BALB/c [Mus musculus BALB/c]; rabbit [Oryctolagus cuniculus]; frog [Rana sp.]; rat [Rattus norvegicus]; pig [Sus scrofa]
Natural substrates and products: cytidine + H2O -> uridine + NH3 [Cavia porcellus, Mus musculus, Escherichia coli, Homo sapiens, Rattus norvegicus, Sus scrofa, Oryctolagus cuniculus, Canis lupus familiaris, Macaca mulatta, Rana sp., Columba sp., Felis catus domesticus, Escherichia coli B / ATCC 11303, Mus musculus BALB/c]
Substrates and products: 2'-deoxycytidine + H2O -> 2'-deoxyuridine + NH3 [Mus musculus, Escherichia coli, Homo sapiens, Escherichia coli B / ATCC 11303, Mus musculus BALB/c]; 5'-chlorocyclocytidine + H2O -> 5'-chlorocyclouridine + NH3 (i.e. cytosine, 1beta-D-arabinofuranosyl-2,2'-anhydro-, hydrochloride) [Homo sapiens]; 5,6-dihydrocytidine + H2O -> 5,6-dihydrouridine + NH3 [Escherichia coli]; 5-azacytidine + H2O -> 5-azauridine + NH3 [Escherichia coli, Homo sapiens]; 5-bromocytidine + H2O -> 5-bromouridine + NH3 [Homo sapiens]; 5-chlorocytidine + H2O -> ? + NH3 [Homo sapiens]; 5-iodocytidine + H2O -> 5-iodouridine + NH3 [Mus musculus, Homo sapiens, Mus musculus BALB/c]; 6-azacytidine + H2O -> 6-azauridine + NH3 [Homo sapiens]; cytosine deoxyriboside + H2O -> ? [Escherichia coli]; deoxycytidine + H2O -> deoxyuridine + NH3 [Mus musculus, Escherichia coli, Homo sapiens, Canis lupus familiaris, Escherichia coli B / ATCC 11303, Mus musculus BALB/c]; 3-methylcytidine, cytosine and cyclocytidine are no substrates [Homo sapiens]; N4-methylcytidine + H2O <=> uridine + methylamine [Escherichia coli, Escherichia coli B / ATCC 11303]
Inhibitors (-): 5,6-Dihydrouridine (competitive inhibition) [Escherichia coli]; 5,6-Dihydrouridine [Homo sapiens]; uridine [Escherichia coli, Homo sapiens]
KM: 0.0092 mM for cytidine [Homo sapiens]; 0.058 mM for 5-azacytidine [Homo sapiens]; 0.089 mM for cytosine deoxyriboside [Escherichia coli]; 0.11 mM for 5,6-Dihydrocytidine [Escherichia coli]; 0.14 mM for cytosine arabinoside [Homo sapiens]; 0.21 mM for cytidine [Escherichia coli]; 4.2 mM for 6-azacytidine [Homo sapiens]
Specific activity: 8.9 µmol/min/mg [Escherichia coli]
Source tissue: heart [Homo sapiens]; kidney [Mus musculus, Homo sapiens]; liver [Cavia porcellus, Mus musculus, Homo sapiens, Rattus norvegicus, Sus scrofa, Oryctolagus cuniculus, Canis lupus familiaris, Macaca mulatta, Rana sp., Columba sp., Felis catus domesticus]; muscle [Homo sapiens]
Molecular weight: 73000 Da (gel filtration, nonhomogenous preparation) [Escherichia coli]
pH optimum: 5 (identical rates of deamination of cytidine at pH 8 and pH 10) [Homo sapiens]; 8 (identical rates of deamination of cytidine at pH 5 and pH 10) [Homo sapiens]; 10 (identical rates of deamination of cytidine at pH 5 and pH 8) [Homo sapiens]
pH range: 6.5-10.7 [Escherichia coli]
pH stability: 6.5-10.7 (irreversible loss of activity at pH values below 4) [Escherichia coli]
Storage: 4°C, reasonably stable, retains 55% of its activity after 3 weeks [Escherichia coli]

Rothman, I.K.; Malathi, V.G.; Silber, R. Cytidine deaminase from leukemic mouse spleen (1978), Methods Enzymol., 51, 408-412.
Organisms: Homo sapiens, Mus musculus, Mus musculus BALB/c
Protein: human; HeLa cells [Homo sapiens]; mouse; BALB/c; Swiss-Webster strain DBA/2 [Mus musculus]; BALB/c [Mus musculus BALB/c]
Natural substrates and products: cytidine + H2O -> uridine + NH3 [Mus musculus, Homo sapiens, Mus musculus BALB/c]
Substrates and products: 2'-deoxycytidine + H2O -> 2'-deoxyuridine + NH3 [Mus musculus, Homo sapiens, Mus musculus BALB/c]; 5'-methyl-2'-deoxycytidine + H2O -> 5'-methyl-2-deoxyuridine + NH3 [Mus musculus, Homo sapiens]; 5-bromodeoxycytidine + H2O -> 5-bromodeoxyuridine + NH3 [Mus musculus]; 5-iodocytidine + H2O -> 5-iodouridine + NH3 [Mus musculus, Homo sapiens]; 5-iododeoxycytidine + H2O -> 5-iododeoxyuridine + NH3 [Mus musculus, Homo sapiens]; cytosine arabinoside + H2O -> uridine arabinoside + NH3 [Mus musculus, Homo sapiens, Mus musculus BALB/c]; deoxycytidine + H2O -> deoxyuridine + NH3 [Mus musculus, Homo sapiens, Mus musculus BALB/c]; cytosine, 5-methylcytosine, 6-methylaminopurine, CMP, dCMP, CDP, dCDP, CTP and dCTP are no substrates [Mus musculus, Mus musculus BALB/c]
Metals and ions: Mn2+ (slight activation) [Mus musculus]
Activators (+): dithiothreitol [Mus musculus]; EDTA [Mus musculus]; GSH [Mus musculus]
Inhibitors (-): Cu2+ [Homo sapiens, Mus musculus]; Hg+ [Homo sapiens, Mus musculus]; N-ethylmaleimide [Homo sapiens, Mus musculus]; p-mercuribenzoate (highly sensitive) [Mus musculus]
KM: 0.063 mM for cytidine (normal and leukemic spleen enzyme) [Mus musculus]; 0.079 mM for deoxycytidine (leukemic spleen enzyme) [Mus musculus]; 0.34 mM for deoxycytidine (leukemic spleen enzyme) [Mus musculus]
Specific activity: 90 µmol/min/mg [Mus musculus]
Source tissue: granulocyte [Homo sapiens]; kidney [Mus musculus, Homo sapiens]; leukocyte [Homo sapiens]; liver [Mus musculus, Homo sapiens]; spleen [Homo sapiens]; spleen (normal and leukemic spleen) [Mus musculus]
Molecular weight: 74000 Da (gel filtration) [Mus musculus]
pH optimum: 5-8 [Mus musculus]; 7.2 (leukemic spleen enzyme) [Mus musculus]
Thermal stability: 50 °C (relatively heat stable, no loss of activity when heated for 15 min, activity completely lost after heating at 75°C) [Mus musculus]
Storage: -20°C crude enzyme is stable for 4 weeks, repeated freezing and thawing destroy the activity [Mus musculus]; 4°C, very unstable, 50% of activity lost on storage for 24 h or 24 h at room temperature [Mus musculus]
Application: medicine (enzyme limits the effectiveness of the antineoplastic agent cytosine arabinoside or aracytidine in the treatment of acute myeloblastic leukemias, chemotherapeutic use of the inhibitor THU to protect antileukemic agents from deaminase attack, inhibitors of cytidine deaminase prolongs the plasma halflife of antitumor or antiviral drugs) [Homo sapiens]

Ashley, G.W.; Bartlett, P.A. A phosphorus-containing pyrimidine analog as a potent inhibitor of cytidine deaminase (1982), Biochem. Biophys. Res. Commun., 108, 1467-1474.
Organisms: Escherichia coli, Escherichia coli B / ATCC 11303
Natural substrates and products: cytidine + H2O -> uridine + NH3 [Escherichia coli, Escherichia coli B / ATCC 11303]
Inhibitors (-): phosphapyrimidine [Escherichia coli]
KM: 0.091 mM for cytidine (at pH 6) [Escherichia coli]; 0.11 mM for cytidine (at pH 7.5) [Escherichia coli]

Kara, J.; Bartova, M.; Ryba, M.; Hrebabecky, H.; Brokes, J.; Novotny, L.; Baranek, J. Sensitivity of some arabinosylcytosine derivatives to enzymatic deamination by cytidine deaminase from mouse kidney (1982), Collect. Czech. Chem. Commun., 47, 2824-2830.
Organisms: Mus musculus, Mus musculus BALB/c
Protein: mouse; BALB/c [Mus musculus]; BALB/c [Mus musculus BALB/c]
Natural substrates and products: cytidine + H2O -> uridine + NH3 [Mus musculus, Mus musculus BALB/c]
Substrates and products: 1-beta-D-arabinofuranosylcytosine + H2O -> ? (araC, most effective agent in therapy of acute myeloblastic leukemia) [Mus musculus]; 2',5'-anhydroarabinosylcytosine + H2O -> 2',5'-anhydroarabinosyluracil + NH3 [Mus musculus, Mus musculus BALB/c]; 5'-bromoarabinosylcytosine + H2O -> 5'-bromoarabinosyluracil + NH3 [Mus musculus]; 5'-chloroarabinosylcytosine + H2O -> 5'-chloroarabinosyluracil + NH3 [Mus musculus]; cytosine arabinoside + H2O -> uridine arabinoside + NH3 [Mus musculus, Mus musculus BALB/c]; cyclocytidine, N-4-acetylarabinosylcytosine, tetraacetylarabinosylcytosine, N4-behenoylarabinosylcytosine and tri-O-acetylarabinosylcytosine are no substrates [Mus musculus, Mus musculus BALB/c]; N-4-monoacetylarabinosylcytosine -> uracil arabinoside + carbamate [Mus musculus, Mus musculus BALB/c]
Inhibitors (-): 2-beta-D-ribofuranosyl-1,2,4-triazol-3-one [Mus musculus]; 6-thioguanine [Mus musculus]
Source tissue: kidney [Mus musculus]
Storage: -20°C, 0.005 M dithiothreitol, enzymatic activity is stable for many weeks [Mus musculus]

Kidder, G.W. Characteristics of cytidine aminohydrolase activity in Trypanosoma cruzi and Crithidia fasciculata (1984), J. Protozool., 31, 298-300.
Organisms: Crithidia fasciculata, Trypanosoma cruzi
Protein: mosquito parasite [Crithidia fasciculata]; human pathogen, Culbertson strain, epimastigotes, ATCC 30013 [Trypanosoma cruzi]
Natural substrates and products: cytidine + H2O -> uridine + NH3 [Crithidia fasciculata, Trypanosoma cruzi]
Substrates and products: deoxycytidine + H2O -> deoxyuridine + NH3 [Crithidia fasciculata, Trypanosoma cruzi]
Activators (+): 5-Bromouridine [Crithidia fasciculata]; cytidine [Crithidia fasciculata, Trypanosoma cruzi]; Orotidine [Crithidia fasciculata]; thymidine [Crithidia fasciculata]; uridine [Crithidia fasciculata]
Inhibitors (-): p-mercuribenzoate [Crithidia fasciculata, Trypanosoma cruzi]
KM: 0.09-0.1 mM for deoxycytidine [Crithidia fasciculata]; 1.8-1.9 mM for cytidine (radioactive labeled substrate) [Trypanosoma cruzi]; 1.8-1.9 mM for deoxycytidine (radioactive labeled substrate) [Trypanosoma cruzi]; 2.8-3 mM for cytidine [Crithidia fasciculata]
Molecular weight: 45000 Da (gel filtration) [Crithidia fasciculata]; 90000 Da (gel filtration) [Trypanosoma cruzi]
pH optimum: 6.5-8.5 [Crithidia fasciculata, Trypanosoma cruzi]
Stability: unstable in air, even in the frozen state, stabilization achieved under anaerobic conditions [Crithidia fasciculata, Trypanosoma cruzi]
Storage: -20°C, enzyme lost about 50% activity after 24 h, essentially all activity lost after 48 h [Crithidia fasciculata]; -20°C, enzyme lost about 50% activity after 24 h, no activity remains after 24 h [Trypanosoma cruzi]; 4°C, enzyme lost about 50% activity after 24 h, essentially all activity lost after 48 h [Crithidia fasciculata]; 4°C, enzyme lost about 50% activity after 24 h, no activity remains after 24 h [Trypanosoma cruzi]

Ashley, G.W.; Bartlett, P.A. Purification and properties of cytidine deaminase from escherichia coli (1984), J. Biol. Chem., 259, 13615-13620.
Organisms: Escherichia coli, Escherichia coli B / ATCC 11303, Ovis aries, Saccharomyces cerevisiae, Homo sapiens, Mus musculus, Mus musculus BALB/c, Zea mays
Protein: human [Homo sapiens]; mouse; BALB/c [Mus musculus]; BALB/c [Mus musculus BALB/c]; corn [Zea mays]
Natural substrates and products: cytidine + H2O -> uridine + NH3 [Mus musculus, Escherichia coli, Homo sapiens, Saccharomyces cerevisiae, Ovis aries, Zea mays, Escherichia coli B / ATCC 11303, Mus musculus BALB/c]
Substrates and products: 2'-deoxycytidine + H2O -> 2'-deoxyuridine + NH3 [Mus musculus, Escherichia coli, Homo sapiens, Saccharomyces cerevisiae, Escherichia coli B / ATCC 11303, Mus musculus BALB/c]; 2'-fluoro-2'-deoxy-5-iodocytosine arabinoside + H2O -> ? [Escherichia coli, Homo sapiens, Escherichia coli B / ATCC 11303]; 2'-O-methylcytidine + H2O -> ? [Escherichia coli]; 5-azacytidine + H2O -> 5-azauridine + NH3 [Escherichia coli, Homo sapiens, Escherichia coli B / ATCC 11303]; cytosine arabinoside + H2O -> uridine arabinoside + NH3 [Mus musculus, Escherichia coli, Homo sapiens, Escherichia coli B / ATCC 11303, Mus musculus BALB/c]
Inhibitors (-): 5-(Chloromercuri)cytidine [Escherichia coli, Homo sapiens]; Borate [Escherichia coli]; mercaptoethanol [Escherichia coli]; Mersalyl acid [Escherichia coli, Mus musculus, Saccharomyces cerevisiae]; p-mercuribenzoate (enzyme from leukemic spleen, enzyme from normal spleen is much less sensitive) [Mus musculus]; p-mercuribenzoate [Saccharomyces cerevisiae]
KM: 0.058 mM for 2'-deoxycytidine [Escherichia coli]; 0.07 mM for 2'-fluoro-2'-deoxy-5-iodocytosine arabinoside [Escherichia coli]; 0.22 mM for cytidine [Escherichia coli]
Specific activity: 118 µmol/min/mg [Escherichia coli]
Source tissue: kidney [Mus musculus, Homo sapiens]; liver [Mus musculus, Homo sapiens, Ovis aries]
Subunits: dimer (2 * 35000, SDS-PAGE) [Escherichia coli]
Molecular weight: 35000 Da (2 * 35000, SDS-PAGE) [Escherichia coli]; 51000 Da (human granulocytes) [Homo sapiens]; 54000 Da (gel filtration) [Escherichia coli]; 57000 Da [Saccharomyces cerevisiae]; 74000 Da (spleen) [Mus musculus]
Storage: 4°C, in presence of 5 mM mercaptoethanol, reasonably stable, retains 47% of its activity after 3 months, freezing inactivates the enzyme, less than 30% recovery of activity after 1 freeze-thaw cycle [Escherichia coli]; 4°C, stable for several days, may be kept for months without significant loss of activity if frozen [Escherichia coli]
Names used: CDase [Escherichia coli]

Ashley, G.W.; Bartlett, P.A. Inhibition of Escherichia coli cytidine deaminase by a phosphopyrimidine nucleoside (1984), J. Biol. Chem., 259, 13621-13627.
Organisms: Escherichia coli, Homo sapiens
Protein: human; HeLa cells [Homo sapiens]
Natural substrates and products: cytidine + H2O -> uridine + NH3 [Escherichia coli, Homo sapiens]
Substrates and products: 2'-deoxycytidine + H2O -> 2'-deoxyuridine + NH3 [Escherichia coli, Homo sapiens]
Inhibitors (-): 3,4,5,6-Tetrahydrouridine (potent competitive inhibitor) [Escherichia coli, Homo sapiens]; phosphapyrimidine nucleoside [Escherichia coli]
Source tissue: liver [Homo sapiens]
Molecular weight: 54000 Da [Escherichia coli]
Names used: CDase [Escherichia coli]

Vita, A.; Amici, A.; Cacciamani, T.; Lanciotti, M.; Magni, G. Cytidine deaminase from Escherichia coli B. Purification and enzymatic and molecular properties (1985), Biochemistry, 24, 6020-6024.
Organisms: Escherichia coli, Escherichia coli B / ATCC 11303
Natural substrates and products: cytidine + H2O -> uridine + NH3 [Escherichia coli, Escherichia coli B / ATCC 11303]
Substrates and products: 5-methylcytidine + H2O -> 5-methyluridine + NH3 [Escherichia coli, Escherichia coli B / ATCC 11303]; deoxycytidine + H2O -> deoxyuridine + NH3 [Escherichia coli, Escherichia coli B / ATCC 11303]
Inhibitors (-): 1-methyladenosine (competitive inhibition) [Escherichia coli]; 5,6-Dihydrouridine [Escherichia coli]; deoxyadenosine (competitive inhibition) [Escherichia coli]; deoxyuridine (competitive inhibition) [Escherichia coli]; dihydrothymidine (competitive inhibition) [Escherichia coli]; NH3 (product inhibition) [Escherichia coli]; thymidine (competitive inhibition) [Escherichia coli]; thymine riboside (competitive inhibition) [Escherichia coli]; uridine (product inhibition) [Escherichia coli]
KM: 0.09 mM for deoxycytidine [Escherichia coli]; 0.18 mM for cytidine [Escherichia coli]; 1.25 mM for 5-methylcytidine [Escherichia coli]
Subunits: dimer (2 * 33000, SDS-PAGE) [Escherichia coli]
Molecular weight: 33000 Da (2 * 33000, SDS-PAGE) [Escherichia coli]; 56000 Da (gel filtration, Sephacryl S-300) [Escherichia coli]; 66000 Da (gel filtration, SDS-PAGE) [Escherichia coli]
Storage: -20°C, 50 mM phosphate buffer pH7.5 after 1 month pure enzyme retains 70% original activity [Escherichia coli]; -20°C, 50 mM Tris-HCl, pH7.5, after 1 month pure enzyme retains 80% original activity [Escherichia coli]; 4°C, 50 mM Tris-HCl, pH 7.5, pure enzyme retains 63% original activity after 2 weeks [Escherichia coli]; 4°C,50 mM phosphate buffer pH 7.5, pure enzyme retains 13% original activity after 2 weeks [Escherichia coli]

Holy, A.; Ludzisa, A.; Votruba, I.; Sediva, K. Preparation of analogues of cytosine and 2-pyrimidinone nucleosides and their effect on bacterial (Escherichia coli A19) cytidine aminohydrolase (1985), Collect. Czech. Chem. Commun., 50, 393-417.
Organisms: Escherichia coli, Escherichia coli A19, Saccharomyces cerevisiae, Macaca mulatta, Mus musculus, Mus musculus BALB/c
Protein: rhesus monkey [Macaca mulatta]; mouse; BALB/c [Mus musculus]; BALB/c [Mus musculus BALB/c]
Natural substrates and products: cytidine + H2O -> uridine + NH3 [Mus musculus, Escherichia coli, Saccharomyces cerevisiae, Macaca mulatta, Mus musculus BALB/c, Escherichia coli A19]
Substrates and products: 6-methylcytidine is no substrate [Escherichia coli, Escherichia coli A19]
Inhibitors (-): 1-(beta-D-ribofuranosyl)-2-pyrimidone [Escherichia coli, Macaca mulatta, Mus musculus, Saccharomyces cerevisiae]; uridine [Escherichia coli]
Source tissue: kidney [Mus musculus]; liver [Mus musculus, Macaca mulatta]
Stability: very unstable [Escherichia coli]